MARCH6: innate immunity interactions
Curated in InnateDB. Organism: Homo sapiens.

ZDHHC7 interacts with MARCH6 (physical association). anti tag coimmunoprecipitation, epithelial cell, embryonic kidney cell line, PMID 26186194